2 reactions in ModelSEED biochemistry, ordered through shared intermediates.

1. rxn08861 | malonyl-[acyl-carrier-protein] carboxy-lyase | Malonyl-acyl-carrierprotein- <=> CO2 + Acetyl-ACP | EC 2.3.1.-, 2.3.1.41, 4.1.1.-, 4.1.1.87
2. rxn05347 | Acyl-[acyl-carrier-protein]:malonyl-[acyl-carrier-protein] C-acyltransferase (decarboxylating) | Malonyl-acyl-carrierprotein- + Acetyl-ACP <=> CO2 + Acetoacetyl-ACP + ACP | EC 2.3.1.179, 2.3.1.180, 2.3.1.41, 2.3.1.85, 2.3.1.86

The MetaCyc pathway above is fatty acid biosynthesis initiation III.
Classes: Fatty Acid Biosynthesis; Fatty Acid and Lipid Biosynthesis
Contained in: superpathway of fatty acid biosynthesis initiation (E. coli); superpathway of fatty acid biosynthesis I (E. coli)